A drug

## Properties
* Formula: C26H44O9
* Exact mass: 500.2985
* Mol weight: 500.62
* Source: Pseudomonas fluorescens

## Efficacy
* Antibacterial, tRNA Ligase inhibitor

## Targets
* isoleucine tRNA ligase

## Pathways of the targets
* Aminoacyl-tRNA biosynthesis (ko00970)

This drug is Mupirocin (USP/INN).
KEGG drug D01076
Also called: Bactroban (TN); Centany (TN)

## Classification
* Anatomical Therapeutic Chemical (ATC) classification > D DERMATOLOGICALS > D06 ANTIBIOTICS AND CHEMOTHERAPEUTICS FOR DERMATOLOGICAL USE > D06A ANTIBIOTICS FOR TOPICAL USE > D06AX Other antibiotics for topical use > D06AX09 Mupirocin
* Anatomical Therapeutic Chemical (ATC) classification > R RESPIRATORY SYSTEM > R01 NASAL PREPARATIONS > R01A DECONGESTANTS AND OTHER NASAL PREPARATIONS FOR TOPICAL USE > R01AX Other nasal preparations > R01AX06 Mupirocin
* USP drug classification > Dermatological Agents > Topical Anti-infectives > Antibacterials, Dermatological > Mupirocin
* Antimicrobials > Antibacterials > Protein biosynthesis inhibitor > Other protein biosynthesis inhibitor

## Comment
* Natural product
* Same as: C11758
* ATC code: D06AX09 R01AX06
* Chemical structure group: DG00402
* Product (DG00402): D01076<US> D02195<JP/US>

## Cross-references
* CAS: 12650-69-0
* PubChem: 7848139
* PDB-CCD: MRC[PDBj]
* LigandBox: D01076
* NIKKAJI: J15.623J
